MetaCyc pathway: (3E)-4,8-dimethylnona-1,3,7-triene biosynthesis I

5 reactions in ModelSEED biochemistry, ordered through shared intermediates.

1. rxn11885 | (2E,6E)-farnesyl-diphosphate diphosphate-lyase [(3S,6E)-nerolidol-forming] | H2O + Farnesyldiphosphate => PPi + Nerolidol | EC 4.2.3.48
2. rxn22225 | RXN-11911.c | NADPH + O2 + H+ + Nerolidol => 2 H2O + NADP + (3E)-4,8-dimethyl-1,3,7-nonatriene + 1-buten-3-one | EC 1.14.13.-
3. rxn16460 | (2E,6E)-farnesyl-diphosphate diphosphate-lyase [(3R,6E)-nerolidol-forming] | H2O + Farnesyldiphosphate => PPi + (3R,6E)-Nerolidol | EC 4.2.3.49
4. rxn25037 | RXN-8619.c | NADPH + O2 + H+ + (3R,6E)-Nerolidol => 2 H2O + NADP + (3E)-4,8-dimethyl-1,3,7-nonatriene + 1-buten-3-one | EC 1.14.13.-
5. rxn43890 | unnamed reaction | O2 + Nerolidol + Reduced flavin <=> 2 H2O + H+ + Flavin + (3E)-4,8-dimethyl-1,3,7-nonatriene + 1-buten-3-one | EC 1.14.14.59

Classes: (3E)-4,8-dimethylnona-1,3,7-triene biosynthesis; Sesquiterpenoid Biosynthesis; Terpenoid Biosynthesis; Secondary Metabolite Biosynthesis